Type: protein
Organism: Homo sapiens

Targets:
- [this protein] up-regulates Protein_degradation (phenotype) (indirect). PMID 16401726
- [this protein] up-regulates the activity of ERCC1 by binding. PMID 24086043
- [this protein] up-regulates the activity of ERCC5 by binding. PMID 24086043
- [this protein] up-regulates the activity of RPA1 by binding. PMID 24086043
- [this protein] up-regulates the activity of RPA2 by binding. PMID 24086043
- [this protein] up-regulates the activity of RPA3 by binding. PMID 24086043
- [this protein] up-regulates the activity of RPA4 by binding. PMID 24086043
- [this protein] up-regulates the activity of TFIIH (complex) by binding. PMID 24086043
- [this protein] up-regulates the activity of XPA by binding. PMID 24086043
- [this protein] down-regulates the activity of PAX3 by binding. PMID 17662948

Regulator: RAD23B
Identifier: P54727
Protein name: Lysine-specific demethylase RAD23B